Type: protein
Organism: Homo sapiens

Curated causal relations that act on it:
- CDK5 (Cyclin-dependent kinase 5) up-regulates the activity of [this protein] by phosphorylation at Ser142 (NGLARLSsPVLHRLR).
  Evidence (PMID 23979715; Homo sapiens): Phosphorylation of [this protein] at S142 by Cdk5 relieves the intramolecular inhibition of F-actin bundling.

Regulated entity: DBN1
Identifier: Q16643
Protein name: Drebrin